# TLR5
Class: catalytic receptor
Family: Toll-like receptor family
Genes: human TLR5; mouse Tlr5; rat Tlr5

Ligands:
flagellin (agonist, non-selective; human; PMID 11323673)